Organism: Staphylococcus epidermidis (strain ATCC 35984 / DSM 28319 / BCRC 17069 / CCUG 31568 / BM 3577 / RP62A)

Sub-pathway: D-xylulose 5-phosphate from L-arabinose (bacterial route)
Step 2 of 3: Ribulokinase, gene araB (SERP1927), UniProt Q5HLQ6, EC 2.7.1.16
  D-ribulose + ATP = D-ribulose 5-phosphate + ADP + H(+) [RHEA:17601]
  L-ribulose + ATP = L-ribulose 5-phosphate + ADP + H(+) [RHEA:22072]
  Evidence for the pathway: by sequence model

Pathway: L-arabinose degradation via L-ribulose (carbohydrate degradation) in Staphylococcus epidermidis (strain ATCC 35984 / DSM 28319 / BCRC 17069 / CCUG 31568 / BM 3577 / RP62A).
